Automatic matches of the figure's words to Homo sapiens gene names (unchecked): TLR4, MYD88, NFKB1, IL12A, IL12B, IL4, NELFCD, IL2, CD8A, CD8B, IFNB1, IFNA1, TNF, IL1B

Caption: Immune response pathway against MERS-CoV infection. Macrophages present virus antigens to a naive T cell. This process is followed by the activation of T cells. Differentiation induces the production of cytokines specific to the different T cell subsets (Th1, Th2), resulting in the massive production of cytokines. Due to natural killer (NK) cells and cytotoxic T cell (CD8 T cell) activation, these cells produce effective mediators, such as IFNγ and granzyme, to clear a viral infection.
Paper: Thymus Gland: A Double Edge Sword for Coronaviruses. Ebtesam A. Al-Suhaimi, et al. Vaccines (Basel). 2021 Oct;9(10):1119. PMC8539924, F7
Pathway figure: Thymus Gland: A Double Edge Sword for Coronaviruses
